Pathway figure: Review of metabolic pathways activated in cancer cells as determined through isotopic labeling and network analysis
Paper: Review of metabolic pathways activated in cancer cells as determined through isotopic labeling and network analysis. Wentao Dong, et al. Metab Eng. ;43(Pt B):113-124. PMC5552450, F6
Possible Homo sapiens genes, matched automatically to the figure's text: PHGDH, PSAT1, PSPH
Possible Mus musculus genes, matched automatically to the figure's text: Phgdh, Psat1, Psph

Caption: The de novo serine biosynthesis pathway branches from glycolysis at 3-phosphoglycerate (3PG). The enzyme phosphoglycerate dehydrogenase (PHGDH) oxidizes 3PG to phosphohydroxypyruvate (P-pyruvate) in the presence of cofactor NAD+. P-pyruvate is then converted to phosphoserine (P-ser) by phosphoserine aminotransferase 1 (PSAT1). Serine is eventually synthesized after the last step of dephosphorylation by phosphoserine phosphatase (PSPH). Glycine metabolism is linked to serine metabolism through serine hydroxymethyltransferase (SHMT). This reversible reaction is critical in bridging glycolytic substrates with compounds in one-carbon metabolism. The figure is adapted from and .
